# 3-[(2,4-Dichlorobenzylidene)amino]-6H-dibenzo[b,d]pyran-6-one
KEGG compound C14950

## Properties
  Formula: C20H11Cl2NO2
  Exact mass: 367.0167
  Mol weight: 368.2128

## Cross-references
  PubChem: 17395948
  ChEBI: 79474
  NIKKAJI: J2.790.781D
